Dehydrogenation; Phosphorylation: reactions of human microbiome metabolites

Source: MiMeDB, the Microbial Metabolites Database

Reactions (main precursor => main product)
L-Serine => Hydrogen Ion; enzyme: [Pyruvate dehydrogenase (acetyl-transferring)] kinase 1, mitochondrial; found in 3 microbes, among them Saccharomyces cerevisiae, Schizosaccharomyces pombe; source RHEA
L-Serine => Hydrogen Ion; enzyme: Isocitrate dehydrogenase kinase/phosphatase; found in 122 microbes, among them Burkholderia cenocepacia, Aeromonas hydrophila, Escherichia coli, Yersinia enterocolitica, Azoarcus sp. BH72, Acidovorax citrulli, Burkholderia mallei, Polaromonas naphthalenivorans, Acidovorax sp. JS42, Methylibium petroleiphilum, Burkholderia pseudomallei, Burkholderia vietnamiensis, Aeromonas salmonicida, Yersinia pestis, Stutzerimonas stutzeri, Enterobacter sp. 638, mendocina, Pseudomonas putida, Klebsiella pneumoniae, Pseudomonas aeruginosa, pseudotuberculosis, Anaeromyxobacter sp. Fw109-5, Cronobacter sakazakii, Citrobacter koseri, Serratia proteamaculans, Burkholderia multivorans, Salmonella enterica, Xanthomonas campestris, Burkholderia ambifaria, Cupriavidus taiwanensis, Burkholderia phymatum, Burkholderia phytofirmans, Shigella boydii, Ralstonia pickettii, Rhodopseudomonas palustris, Escherichia fergusonii, Pectobacterium carotovorum, Polaromonas sp. JS666, Burkholderia xenovorans, Pseudoalteromonas atlantica, Pseudomonas entomophila, Cupriavidus metallidurans, Rhodoferax ferrireducens, Anaeromyxobacter dehalogenans, Burkholderia thailandensis, Shigella dysenteriae, Burkholderia sp. 383, Pseudoalteromonas haloplanktis, Pseudomonas fluorescens, Ralstonia eutropha, Dechloromonas aromatica, psychrerythraea, Aromatoleum aromaticum, Idiomarina loihiensis, Pectobacterium atrosepticum, Photobacterium profundum, Photorhabdus luminescens, Bordetella parapertussis, Bordetella bronchiseptica, Xanthomonas citri, Ralstonia solanacearum; source RHEA